microRNA: hsa-miR-508-5p
Species: Homo sapiens
Database: miRTarBase
Content: experimentally tested microRNA to target interactions; genes are those of the organism named

Repressed targets with strong evidence (4):
- POLR1H (RNA polymerase I subunit H): Immunohistochemistry, In situ hybridization, Luciferase reporter assay, Microarray, qRT-PCR, Western blot; PMID 23893241
- SOX2 (SRY-box transcription factor 2): Luciferase reporter assay, Western blotting, qRT-PCR, in vitro cullelar assays, Immunofluorescence, In situ hybridization, Flow cytometry, RNA pull down assay (site AGAUCUGGAGG); PMID 35318304
- ABCB1 (ATP binding cassette subfamily B member 1): Immunohistochemistry, In situ hybridization, Luciferase reporter assay, Microarray, qRT-PCR, Western blot (site uaaacuuucaugugaCUGGAGUc); PMID 23893241
- GPNMB (glycoprotein nmb): Luciferase reporter assay (site GUGAGAUGUGCUGGAGUG, GUGAGAUGUGCUCGUGUG); PMID 27003587

Weak evidence from HITS-CLIP, PMID 19536157 (17):
CRCP, KCNH1, LINC02898, MAK16, MRPS16, MTHFD1L, MTRF1L, MYO5C, PAX6, PEX11A, RNF125, SH3D19, SHE, SNRPD3, TBC1D21, TERF1, VHLL

Weak evidence from HITS-CLIP, PMID 22927820 (1):
SEPTIN6

Weak evidence from HITS-CLIP, PMID 23313552 (58):
- MCF2L2 (MCF.2 cell line derived transforming sequence-like 2)
- HPSE (heparanase)
- FAHD1 (FAH domain containing oxaloacetate decarboxylase 1)
- ZNF101 (zinc finger protein 101)
- TVP23C (trans-golgi network vesicle protein 23 homolog C)
- PDK3 (pyruvate dehydrogenase kinase 3)
- TUFT1 (tuftelin 1)
- CHRFAM7A (CHRNA7 (exons 5-10) and FAM7A (exons A-E) fusion)
- RBM12B (RNA binding motif protein 12B)
- SCARF1 (scavenger receptor class F member 1)
- ATL2 (atlastin GTPase 2)
- NUP35 (nucleoporin 35)
- TIPIN (TIMELESS interacting protein)
- DNA2 (DNA replication helicase/nuclease 2)
- HMX3 (H6 family homeobox 3)
- LYZ (lysozyme)
- PLXNA3 (plexin A3)
- AGMAT (agmatinase (putative))
- LAX1 (lymphocyte transmembrane adaptor 1)
- CCDC80 (coiled-coil domain containing 80)
- RBM23 (RNA binding motif protein 23)
- STK4 (serine/threonine kinase 4)
- DAND5 (DAN domain BMP antagonist family member 5)
- OSCAR (osteoclast associated Ig-like receptor)
- CENPL (centromere protein L)
- ZNF383 (zinc finger protein 383)
- TBXA2R (thromboxane A2 receptor)
- TPGS1 (tubulin polyglutamylase complex subunit 1)
- DDX19B (DEAD-box helicase 19B)
- TNFRSF13C (TNF receptor superfamily member 13C)
- IRGQ (immunity related GTPase Q)
- SLC35A3 (solute carrier family 35 member A3)
- ITPRIPL2 (ITPRIP like 2)
- SIX4 (SIX homeobox 4)
- HERPUD2 (HERPUD family member 2)
- NLRP9 (NLR family pyrin domain containing 9)
- C5AR2 (complement C5a receptor 2)
- MYPN (myopalladin)
- C3orf70 (chromosome 3 open reading frame 70)
- UBXN2A (UBX domain protein 2A)
- CFAP97D1 (CFAP97 domain containing 1)
- RPS19 (ribosomal protein S19)
- ZYG11A (zyg-11 family member A, cell cycle regulator)
- AFF3 (ALF transcription elongation factor 3)
- ALDH1B1 (aldehyde dehydrogenase 1 family member B1)
- PPIL6 (peptidylprolyl isomerase like 6)
- TMEM184C (transmembrane protein 184C)
- NARF (nuclear prelamin A recognition factor)
- GINM1 (glycosylated integral membrane protein 1)
- CHST6 (carbohydrate sulfotransferase 6)
- MCTS1 (MCTS1 re-initiation and release factor)
- FAM234B (family with sequence similarity 234 member B)
- DOCK7 (dedicator of cytokinesis 7)
- GLG1 (golgi glycoprotein 1)
- IRAK1BP1 (interleukin 1 receptor associated kinase 1 binding protein 1)
- RTL8C (retrotransposon Gag like 8C)
- H2AC11 (H2A clustered histone 11)
- EXOSC2 (exosome component 2)

Weak evidence from HITS-CLIP, PMID 23706177 (18):
- A1BG (alpha-1-B glycoprotein)
- CA5B (carbonic anhydrase 5B)
- DNAJC28 (DnaJ heat shock protein family (Hsp40) member C28)
- EIF4EBP1 (eukaryotic translation initiation factor 4E binding protein 1)
- LIX1L (limb and CNS expressed 1 like)
- MED28 (mediator complex subunit 28)
- MIGA1 (mitoguardin 1)
- NF2 (NF2, moesin-ezrin-radixin like (MERLIN) tumor suppressor)
- PRXL2C (peroxiredoxin like 2C)
- PSMD9 (proteasome 26S subunit, non-ATPase 9)
- RBM28 (RNA binding motif protein 28)
- RPL12 (ribosomal protein L12)
- SUSD5 (sushi domain containing 5)
- TIMM10B (translocase of inner mitochondrial membrane 10B)
- TMCO1 (transmembrane and coiled-coil domains 1)
- TRMO (tRNA methyltransferase O)
- XIAP (X-linked inhibitor of apoptosis)
- ZNF292 (zinc finger protein 292)

Weak evidence from HITS-CLIP, PMID 23824327 (144):
GTF2H2, ACAP2, H2AC12, ZNF556, ANKFY1, MYLK3, MFSD2A, TMEM178B, POFUT4, PPIL4, KLHL3, TRIM16L, TACO1, GATAD1, NUP42, PTCHD3, EHD4, FBXL20, MCMDC2, TIMELESS, ZC3H12B, CHAF1B, RSF1, POFUT2, ELOVL6,
ALG14, H2BC15, TBC1D24, ATG2A, SLFN12L, GPR75, BBS5, SLC35B3, NDUFC2, C22orf39, EPB41, ZBTB8B, AHSA2P, SC5D, CFAP263, METTL8, ENTPD1, SF3A1, FNBP1, PLPP4, SH2B3, CCT4, KLHDC8A, CRKL, VGLL3,
HSPA6, ACACB, RNASEH2B, USP1, DEFB105A, HSD17B12, ORAI2, C2CD2L, OXSR1, KNSTRN, ZNF286B, POU2F3, ZBTB8A, FUS, RNF115, FUT1, S1PR2, LRTOMT, TAF8, RBM22, TAF13, CLMP, SNRPD1, OLFML2A, TMEM145,
SLC11A2, SLC16A4, RAPGEF1, TNR, SERF1A, COX18, POLA2, CYP1A2, ZNF610, MELK, ABCF3, SLC35E2A, KLLN, ZDHHC24, TMEM65, CD209, OTUD7B, HACE1, DNAL1, SNRNP48, CCNG1, RPL27A, TRAPPC2, PXMP4, ZNF652,
CASTOR2, CASS4, DEFB105B, ANKRD42, NRXN3, NIBAN1, ALG9, VEGFC, MBD3, ZNF234, GTF2H2C, ABHD17B, SIGLEC9, SRPX2, HAUS3, EIF4EBP2, PDCL3, OR51E2, CCDC141, XKR4, NOL9, CHEK1, TBC1D15, ATAT1, SERF1B,
UGGT1, SLC25A16, NEK9, AVPR1A, NDUFB5, TMED4, ACOT2, LIN9, ZFP69B, GK5, GOSR1, TIMM29, POLQ, REEP3, UTP4, ZNF286A, CLPB, TTC39A, RSRC1

Weak evidence from HITS-CLIP, PMID 24906430 (6):
- ANGPT4 (angiopoietin 4)
- GMPR (guanosine monophosphate reductase)
- LANCL3 (LanC like family member 3)
- SPRYD4 (SPRY domain containing 4)
- TANGO2 (transport and golgi organization 2 homolog)
- ZNF543 (zinc finger protein 543)

Weak evidence from HITS-CLIP, PMID 27418678 (10):
- ABCB7 (ATP binding cassette subfamily B member 7)
- COX6B1 (cytochrome c oxidase subunit 6B1)
- HSBP1 (heat shock factor binding protein 1)
- KLHL11 (kelch like family member 11)
- OR7D2 (olfactory receptor family 7 subfamily D member 2)
- OTULIN (OTU deubiquitinase with linear linkage specificity)
- SSBP2 (single stranded DNA binding protein 2)
- TRMT2B (tRNA methyltransferase 2B)
- UBC (ubiquitin C)
- ZNF730 (zinc finger protein 730)

Weak evidence from PAR-CLIP, PMID 20371350 (3):
CCNB1, ZNF277, TET3

Weak evidence from PAR-CLIP, PMID 21572407 (52):
PRRG4, KLHL27, GTF2B, SMARCA5, MRPS10, HS3ST1, IKZF3, SERPING1, EMC1, ZNF331, SACK1F, TAF11, APOC3, ORMDL3, RAB3D, ZNF43, AEN, TOR1AIP1, SLC35E1, LIMD1, ZNF460, TFDP2, UTP6, SMU1, XRCC2,
ZNF766, AGBL5, TIMM8A, PTGR3, NPY4R, WDR13, PIGR, SLC71A3P, SLC24A4, ATP8B3, WDR12, CEP104, VWA7, SSH2, PAICS, ORC1, DNAH10OS, ZNF695, PON1, ERCC1, ZNF417, LETM1, ZNF75A, ARHGAP11A, ZBTB44,
SSH3, MAGI3

Weak evidence from PAR-CLIP, PMID 22012620 (9):
APOBEC3D, BMP2K, CD59, EPHX4, GJD2, ICMT, PSAT1, SHISA9, SKIDA1

Weak evidence from PAR-CLIP, PMID 22291592 (5):
SUGT1, KIAA1671, TXNDC16, EBI3, MC2R

Weak evidence from PAR-CLIP, PMID 23446348 (11):
STAMBPL1 ARPIN-AP3S2 MTRNR2L7 DMXL1 HES7 AP3S2 ZNF747 CLIC4 FICD UGDH CRLF3

Weak evidence from PAR-CLIP, PMID 23592263 (20):
AVL9, BAZ2B, BMP3, COX10, DYNLL2, G3BP1, GPAT4, KIAA1586, LYRM4, MDM2, MIMS1, NUFIP2, RILPL1, SH3BP4, SLC33A1, SLC9A7, STMP1, TMEM120B, TMEM239, TSTD2

Weak evidence from PAR-CLIP, PMID 23708386 (1):
- PAQR7 (progestin and adipoQ receptor family member 7)

Weak evidence from PAR-CLIP, PMID 26701625 (18):
METTL2B PCNP TNPO2 ENPP1 CYTH2 PSMG4 ZNF835 ODAPH CHST1 CBS GM2A MTX3 ZNF317 TIRAP SEPHS1 RAD51 SRSF1 AMD1

Weak evidence from PAR-CLIP, PMID 27292025 (101):
ALDOA AQP6 ARFGEF1 ARL10 ARL5A ARSL BROX BTLA C6orf141 CAD CARD6 CCDC8 CCL16 CCSER2 CDCP1 CEP20 CYP4F3 DDX52 DFFB EEF2K EIF5A2 ELAPOR1 EVC FAM117B FBXO47
FHL2 FLCN FOXJ3 FOXL2NB FSD1L GAN GJC1 GLB1L3 HERPUD1 HES6 HOXA10 HTR5A-AS1 IFT54 IL17RB IMP4 IMPACT IRAK2 KCNN3 KIF3A KIF5B KLF10 LAMC3 LPIN3 MARCHF6 ME2
MED29 MPZL3 MRM3 MSMO1 MTHFD1 MYDGF NME1-NME2 NR2F6 OCIAD2 ORC6 PCBD2 PDF PLEKHG2 POLR3K PPM1K QPCT QPCTL RAB22A RASSF9 RBM43 RHNO1 RHPN2 RPL23 SALL4 SASH1
SHOC2 SLC30A4 SMTNL2 SRSF7 STEAP2 STK32A STX3 SYNJ2BP TATDN3 TERF2 THOC5 TLCD2 TMEM170A TNPO1 TRNP1 TRPV1 TSPEAR-AS2 VHL VPS53 WT1 ZNF157 ZNF555 ZNF641 ZNF716 ZNF844
ZNF850
